# cytochrome c551
KEGG ortholog K12263
Symbol: cccB

Functional classification
- KEGG Orthology (KO) > Not Included in Pathway or Brite > Unclassified: metabolism > Energy metabolism

Genes in model organisms
- Bacillus subtilis subsp. subtilis 168: cccB

Cross-references
- COG: COG2010
